Reaction: diphosphate + IBA-CoA + AMP = (indol-3-yl)butanoate + ATP + CoA
Not balanced or not checked.
Compounds:
- diphosphate (MNXM11; chebi:33019), HO7P2, charge -3, SMILES [H]OP(=O)([O-])OP(=O)([O-])[O-]
- IBA-CoA (MNXM527294; seedM:cpd28730)
- AMP (MNXM728294; chebi:456215), C10H12N5O7P, charge -2, SMILES NC1=NC=NC2=C1N=CN2[C@@H]1O[C@H](COP(=O)([O-])[O-])[C@@H](O)[C@H]1O
- (indol-3-yl)butanoate (MNXM18664; chebi:143274), C12H12NO2, charge -1, SMILES O=C([O-])CCCC1=CNC2=C1C=CC=C2
- ATP (MNXM3; chebi:30616), C10H12N5O13P3, charge -4, SMILES NC1=NC=NC2=C1N=CN2[C@@H]1O[C@H](COP(=O)([O-])OP(=O)([O-])OP(=O)([O-])[O-])[C@@H](O)[C@H]1O
- CoA (MNXM727276; chebi:57287), C21H32N7O16P3S, charge -4, SMILES CC(C)(COP(=O)([O-])OP(=O)([O-])OC[C@H]1O[C@@H](N2C=NC3=C2N=CN=C3N)[C@H](O)[C@@H]1OP(=O)([O-])[O-])[C@@H](O)C(=O)NCCC(=O)NCCS

The same reaction in each source database:
- ModelSEED: ATP + CoA + 3 H+ + Indolebutyric acid = PPi + AMP + IBA-CoA

Names: RXN-9808.c
EC numbers: 6.2.1.-
Source identifiers: ModelSEED rxn28496
MetaNetX MNXR178354
